A KEGG ortholog group

## Functional classification
- KEGG Orthology (KO) > Brite Hierarchies > Protein families: genetic information processing > Transcription factors
- Transcription factors > Eukaryotic type > Helix-turn-helix > Fork head/winged helix cell cycle-controlling factors, DP

Name of this ortholog: transcription factor Dp-3
KEGG ortholog K09393
Symbol: TFDP3

## Genes in model organisms
- Homo sapiens (human): TFDP3

## References
- Qiao H et al. Human TFDP3, a novel DP protein, inhibits DNA binding and transactivation by E2F. J Biol Chem 282:454-66 (2007) PMID:17062573
